Macrod1 (MGI:MGI:2147583)
GO-CAM causal activity model. Organism: Mus musculus.

Other statements:
- Macrod1 (located in mitochondrion (part of brain)) [PMID 14651853]
- Macrod1 (located in mitochondrion (part of heart)) [PMID 14651853]
- Macrod1 (located in mitochondrion (part of liver)) [PMID 14651853]
- Macrod1 (located in mitochondrion (part of metanephros)) [PMID 14651853]